L-methionine biosynthesis via de novo pathway in Mycobacterium leprae (strain Br4923)

Class: Amino-acid biosynthesis

Sub-pathway: O-acetyl-L-homoserine from L-homoserine
Step 1 of 1: Homoserine O-acetyltransferase, gene metXA (MLBr00682), UniProt B8ZUV9, EC 2.3.1.31
  L-homoserine + acetyl-CoA = O-acetyl-L-homoserine + CoA [RHEA:13701]
  Location: Cytoplasm
  Function: Transfers an acetyl group from acetyl-CoA to L-homoserine, forming acetyl-L-homoserine.
  Evidence for the pathway: by sequence model
